Compound: 3,5,7,11,13,15-Heptaoxo-9-hydroxy-octadecanoyl-[acp]
KEGG compound C12359

## Properties
- Formula: C18H23O8SR

## Classification
- Lipids > FA  Fatty acyls > FA07 Fatty esters > FA0706 Fatty acyl ACPs

## Cross-references
- PubChem: 582749
- ChEBI: 31093
